ModelSEED biochemistry: EC 2.1.1 (part 5 of 8)

920 reactions.

Methanol:5-hydroxybenzimidazolylcobamide Co-methyltransferase (rxn11601): 2 H+ + Methanol + 5-Hydroxybenzimidazolylcob(I)amide <=> H2O + Co-Methyl-Co-5-hydroxybenzimidazolylcobamide. EC 2.1.1.90; KEGG R04384
methanol-corrinoid protein Co-methyltransferase (rxn24606): H+ + Methanol + MTAC <=> H2O + METHYL-MTAC. EC 2.1.1.90; MetaCyc RXN-8095; not balanced as written (CI:-2)
S-Adenosyl-L-methionine:2-methylpropanal-oxime O-methyltransferase (rxn02910): S-Adenosyl-L-methionine + Isobutyraldehyde oxime <=> S-Adenosyl-homocysteine + H+ + 2-Methylpropanal O-methyloxime. EC 2.1.1.91; KEGG R04169
aldoxime methyltransferase (rxn19939): S-Adenosyl-L-methionine + 2-methylpropanaloxime <=> S-Adenosyl-homocysteine + H+ + 2-Methylpropanal O-methyloxime. EC 2.1.1.91; MetaCyc ISOBUTYRALDOXIME-O-METHYLTRANSFERASE-RXN; also called S-adenosyl-L-methionine:2-methylpropanal-oxime O-methyltransferase; S-adenosylmethionine:aldoxime O-methyltransferase; aldoxime O-methyltransferase; isobutyraldoxime O-methyltransferase; not balanced as written (CPDFORMERROR)
S-Adenosyl-L-methionine:11-O-demethyl-17-O-deacetylvindoline 11-O-methyltransferase (rxn02310): S-Adenosyl-L-methionine + 11-O-Demethyl-17-O-deacetylvindoline <=> S-Adenosyl-homocysteine + H+ + Deacetylvindoline. EC 2.1.1.94; KEGG R03229; MetaCyc RXN-7848; also called 11-O-demethyl-17-O-deacetylvindoline O-methyltransferase; 11-O-methyltransferase; S-Adenosyl-L-methionine:11-O-demethyl-17-O-deacetylvindoline
S-adenosyl-L-methionine:16-Hydroxytabersonine 16-O-methyltransferase (rxn04114): S-Adenosyl-L-methionine + 16-Hydroxytabersonine <=> S-Adenosyl-homocysteine + H+ + 16-Methoxytabersonine. EC 2.1.1.94; KEGG R05885; MetaCyc 2.1.1.94-RXN; Rhea 20992, 20993, 20994, 20995; also called 11-O-demethyl-17-O-deacetylvindoline O-methyltransferase; 11-demethyl-17-deacetylvindoline 11-methyltransferase; S-adenosyl-L-methionine:11-O-demethyl-17-O-deacetylvindoline 11-O-methyltransferase; tabersonine 16-O-methyltransferase
S-adenosyl-L-methionine:gamma-tocopherol 5-O-methyltransferase (rxn05004): S-Adenosyl-L-methionine + gamma-Tocopherol <=> S-Adenosyl-homocysteine + H+ + Vitamin E. EC 2.1.1.95; KEGG R07236; MetaCyc TOCOPHEROL-O-METHYLTRANSFERASE-RXN; Rhea 24012, 24013, 24014, 24015; also called gamma-tocopherol methyltransferase; tocopherol O-methyltransferase
S-adenosyl-L-methionine:delta-tocopherol 5-O-methyltransferase (rxn07335): S-Adenosyl-L-methionine + delta-Tocopherol => S-Adenosyl-homocysteine + H+ + beta-Tocopherol. EC 2.1.1.95; KEGG R07504; MetaCyc RXN-2562; Rhea 37991, 37992, 37993, 37994
RXN-2562.d (rxn23800): S-Adenosyl-L-methionine + delta-Tocopherol => S-Adenosyl-homocysteine + H+ + beta-Tocopherol. EC 2.1.1.95; KEGG R07504; MetaCyc RXN-2562; Rhea 37991, 37992, 37993, 37994; also called S-adenosyl-L-methionine:delta-tocopherol 5-O-methyltransferase; obsolete duplicate of rxn07335
S-adenosyl-L-methionine:gamma-tocopherol 5-O-methyltransferase (rxn27334): S-Adenosyl-L-methionine + gamma-Tocopherol <=> S-Adenosyl-homocysteine + H+ + Vitamin E. EC 2.1.1.95; KEGG R07236; MetaCyc TOCOPHEROL-O-METHYLTRANSFERASE-RXN; Rhea 24012, 24013, 24014, 24015; also called gamma-tocopherol methyltransferase; tocopherol O-methyltransferase; obsolete duplicate of rxn05004
S-adenosyl-L-methionine:delta-tocotrienol 5-O-methyltransferase (rxn40277): S-Adenosyl-L-methionine + delta-Tocotrienol <=> S-Adenosyl-homocysteine + H+ + beta-Tocotrienol. EC 2.1.1.95; KEGG R10492; MetaCyc RXN-14919; Rhea 38091, 38092, 38093, 38094
S-Adenosyl-L-methionine:dimethyl-sulfide S-methyltransferase (rxn01874): S-Adenosyl-L-methionine + Methyl sulfide <=> S-Adenosyl-homocysteine + Trimethylsulfonium. EC 2.1.1.96; KEGG R02572; MetaCyc THIOETHER-S-METHYLTRANSFERASE-RXN; Rhea 19613, 19614, 19615, 19616; also called S-adenosyl-L-methionine:thioether S-methyltransferase; thioether S-methyltransferase; thioether methyltransferase
S-adenosyl-L-methionine:dimethyl-selenide Se-methyltransferase (rxn16211): S-Adenosyl-L-methionine + Dimethyl selenide <=> S-Adenosyl-homocysteine + Trimethylselenonium. EC 2.1.1.96; KEGG R09370
S-Adenosyl-L-methionine:dimethyl-sulfide S-methyltransferase (rxn33606): S-Adenosyl-L-methionine + Methyl sulfide <=> S-Adenosyl-homocysteine + Trimethylsulfonium. EC 2.1.1.96; KEGG R02572; MetaCyc THIOETHER-S-METHYLTRANSFERASE-RXN; Rhea 19613, 19614, 19615, 19616; also called S-adenosyl-L-methionine:thioether S-methyltransferase; thioether S-methyltransferase; thioether methyltransferase; obsolete duplicate of rxn01874
S-Adenosyl-L-methionine:3-hydroxyanthranilate 4-C-methyltransferase (rxn01929): S-Adenosyl-L-methionine + 3-Hydroxyanthranilate => S-Adenosyl-homocysteine + H+ + 3-Hydroxy-4-methylanthranilate. EC 2.1.1.97; KEGG R02667; MetaCyc 2.1.1.97-RXN; Rhea 17833, 17834, 17835, 17836; also called 3-hydroxyanthranilate 4-C-methyltransferase; 3-hydroxyanthranilate 4-methyltransferase
S-Adenosyl-L-methionine:2-(3-carboxy-3-aminopropyl)-L-histidine methyltransferase (rxn03091): S-Adenosyl-L-methionine + 2-(3-Carboxy-3-aminopropyl)-L-histidine <=> S-Adenosyl-homocysteine + H+ + 2-[3-Carboxy-3-(methylammonio)propyl]-L-histidine. EC 2.1.1.98; KEGG R04481; BiGG DIPS, DPH5; also called S-Adenosyl-L-methionine:2-(3-carboxy-3-aminopropyl)-L-histidine; diphthine synthase; methyltransferase; not balanced as written (MI:+:-1/C:1/N:1/O:1|CI:-1)
S-Adenosyl-L-methionine:2-(3-carboxy-3-aminopropyl)-L-histidine methyltransferase (rxn12113): S-Adenosyl-L-methionine + 2-[3-Carboxy-3-(methylammonio)propyl]-L-histidine <=> S-Adenosyl-homocysteine + H+ + 2-[3-Carboxy-3-(dimethylammonio)propyl]-L-histidine. EC 2.1.1.98; KEGG R08468; also called S-Adenosyl-L-methionine:2-(3-carboxy-3-aminopropyl)-L-histidine; methyltransferase
S-Adenosyl-L-methionine:2-(3-carboxy-3-aminopropyl)-L-histidine methyltransferase (rxn12114): S-Adenosyl-L-methionine + 2-[3-Carboxy-3-(dimethylammonio)propyl]-L-histidine <=> S-Adenosyl-homocysteine + H+ + Diphthine. EC 2.1.1.98; KEGG R08469; also called S-Adenosyl-L-methionine:2-(3-carboxy-3-aminopropyl)-L-histidine; methyltransferase
S-adenosyl-L-methionine:elongation factor 2 methyltransferase (rxn21735): S-Adenosyl-L-methionine + 2-(3-Carboxy-3-aminopropyl)-L-histidine <=> S-Adenosyl-homocysteine + H+ + 2-3-CARBOXY-3-METHYLAMMONIOPROPYL-L-. EC 2.1.1.98; MetaCyc RXN-11370; also called S-adenosyl-L-methionine:2-(3-carboxy-3-aminopropyl)-L-histidine methyltransferase; diphthine methyltransferase; diphthine synthase
diphthamide synthase (rxn21738): S-Adenosyl-L-methionine + 3-carboxy-3-dimethylammonio-propyl-L-his <=> S-Adenosyl-homocysteine + DIPHTINE. EC 2.1.1.98; MetaCyc RXN-11373; not balanced as written (MI:+:1/H:-1|CI:-1)
RXN-11374.c (rxn21739): S-Adenosyl-L-methionine + 2-3-CARBOXY-3-METHYLAMMONIOPROPYL-L- <=> S-Adenosyl-homocysteine + 2 H+ + 3-carboxy-3-dimethylammonio-propyl-L-his. EC 2.1.1.98; MetaCyc RXN-11374; not balanced as written (MI:+:-1/H:1|CI:1)
unnamed reaction (rxn45165): 3 S-Adenosyl-L-methionine + 2-(3-Carboxy-3-aminopropyl)-L-histidine <=> 3 S-Adenosyl-homocysteine + 3 H+ + DIPHTINE. EC 2.1.1.98; MetaCyc RXN-14326
S-Adenosyl-L-methionine:16-methoxy-2,3-dihydro-3-hydroxytabersonine N-methyltransferase (rxn02819): S-Adenosyl-L-methionine + 16-Methoxy-2,3-dihydro-3-hydroxytabersonine <=> S-Adenosyl-homocysteine + H+ + Deacetoxyvindoline. EC 2.1.1.99; KEGG R04013; MetaCyc 2.1.1.99-RXN; Rhea 11336, 11337, 11338, 11339; also called 16-methoxy-2,3-dihydro-3-hydroxytabersonine N-methyltransferase; 16-methoxy-2,3-dihydro-3-hydroxytabersonine methyltransferase; 3-hydroxy-16-methoxy-2,3-dihydrotabersonine N-methyltransferase; N-methyltransferase
16-methoxy-2,3-dihydro-3-hydroxytabersonine N-methyltransferase (rxn17441): S-Adenosyl-L-methionine + 16-Methoxy-2,3-dihydro-3-hydroxytabersonine <=> S-Adenosyl-homocysteine + H+ + Deacetoxyvindoline. EC 2.1.1.99; KEGG R04013; MetaCyc 2.1.1.99-RXN; Rhea 11336, 11337, 11338, 11339; also called 16-methoxy-2,3-dihydro-3-hydroxytabersonine methyltransferase; 3-hydroxy-16-methoxy-2,3-dihydrotabersonine N-methyltransferase; N-methyltransferase; NMT; obsolete duplicate of rxn02819
unnamed reaction (rxn40762): S-Adenosyl-L-methionine + (3R)-3-hydroxy-2,3-dihydrotabersonine <=> S-Adenosyl-homocysteine + H+ + desacetoxyvindorosine. EC 2.1.1.99; MetaCyc RXN-18622
S-Adenosyl-L-methionine:protein-C-terminal-S-farnesyl-L-cysteine O-methyltransferase (rxn06710): S-Adenosyl-L-methionine + Protein C-terminal S-farnesyl-L-cysteine <=> S-Adenosyl-homocysteine + Protein C-terminal S-farnesyl-L-cysteine methyl ester. EC 2.1.1.100; KEGG R04496; also called O-methyltransferase; Protein-S isoprenylcysteine O-methyltransferase; S-Adenosyl-L-methionine:protein-C-terminal-S-farnesyl-L-cysteine
farnesylated protein C-terminal O-methyltransferase (rxn17402): S-Adenosyl-L-methionine + PROTEIN-C-TERMINAL-S-ETC-CYSTEINE <=> S-Adenosyl-homocysteine + PROTEIN-C-TERMINAL-S-FARNESYL-L-CYSTEINE. EC 2.1.1.100; MetaCyc 2.1.1.100-RXN; also called S-adenosyl-L-methionine:protein-C-terminal-S-farnesyl-L-cysteine O-methyltransferase; S-farnesylcysteine methyltransferase; farnesyl cysteine C-terminal methyltransferase; farnesyl-protein carboxymethyltransferase
Protein-S isoprenylcysteine O-methyltransferase (rxn33099): S-Adenosyl-L-methionine + Protein C-terminal S-farnesyl-L-cysteine <=> S-Adenosyl-homocysteine + Protein C-terminal S-farnesyl-L-cysteine methyl ester. EC 2.1.1.100; KEGG R04496; also called O-methyltransferase; S-Adenosyl-L-methionine:protein-C-terminal-S-farnesyl-L-cysteine; S-Adenosyl-L-methionine:protein-C-terminal-S-farnesyl-L-cysteine O-methyltransferase; obsolete duplicate of rxn06710
2.1.1.100-RXN.e (rxn37907): S-Adenosyl-L-methionine + PROTEIN-C-TERMINAL-S-ETC-CYSTEINE <=> S-Adenosyl-homocysteine + PROTEIN-C-TERMINAL-S-FARNESYL-L-CYSTEINE. EC 2.1.1.100; MetaCyc 2.1.1.100-RXN; also called S-adenosyl-L-methionine:protein-C-terminal-S-farnesyl-L-cysteine O-methyltransferase; S-farnesylcysteine methyltransferase; farnesyl cysteine C-terminal methyltransferase; farnesyl-protein carboxymethyltransferase; obsolete duplicate of rxn17402
S-adenosyl-L-methionine:macrocin 3'''-O-methyltransferase (rxn02051): S-Adenosyl-L-methionine + Macrocin <=> S-Adenosyl-homocysteine + H+ + Tylosin. EC 2.1.1.101; KEGG R02858; MetaCyc MACROCIN-O-METHYLTRANSFERASE-RXN; also called S-adenosyl-L-methionine-macrocin O-methyltransferase; macrocin O-methyltransferase; macrocin methyltransferase
S-Adenosyl-L-methionine:demethylmacrocin 2'''-O-methyltransferase (rxn02052): S-Adenosyl-L-methionine + Demethylmacrocin <=> S-Adenosyl-homocysteine + H+ + Macrocin. EC 2.1.1.102; KEGG R02859; MetaCyc DEMETHYLMACROCIN-O-METHYLTRANSFERASE-RXN; also called demethylmacrocin O-methyltransferase; demethylmacrocin methyltransferase
S-Adenosyl-L-methionine:ethanolamine-phosphate N-methyltransferase (rxn01478): S-Adenosyl-L-methionine + Phosphoethanolamine <=> S-Adenosyl-homocysteine + H+ + N-Methylethanolamine phosphate. EC 2.1.1.103; KEGG R02037; MetaCyc 2.1.1.103-RXN; Rhea 20365, 20366, 20367, 20368; also called Phosphoethanolamine N-methyltransferase; phosphoethanolamine N-methyltransferase; phosphoethanolamine methyltransferase
S-Adenosyl-L-methionine:methylethanolamine phosphate N-methyltransferase (rxn04681): S-Adenosyl-L-methionine + N-Methylethanolamine phosphate <=> S-Adenosyl-homocysteine + H+ + Phosphodimethylethanolamine. EC 2.1.1.103; KEGG R06868; MetaCyc RXN-5642; Rhea 25321, 25322, 25323, 25324; also called N-methyltransferase; S-Adenosyl-L-methionine:methylethanolamine phosphate
S-Adenosyl-L-methionine:phosphodimethylethanolamine N-methyltransferase (rxn04682): S-Adenosyl-homocysteine + H+ + Phosphocholine => S-Adenosyl-L-methionine + Phosphodimethylethanolamine. EC 2.1.1.103; KEGG R06869; MetaCyc RXN-5643; Rhea 25325, 25326, 25327, 25328; also called N-methyltransferase; S-Adenosyl-L-methionine:phosphodimethylethanolamine
S-Adenosyl-L-methionine:phosphodimethylethanolamine N-methyltransferase (rxn31984): S-Adenosyl-homocysteine + H+ + Phosphocholine => S-Adenosyl-L-methionine + Phosphodimethylethanolamine. EC 2.1.1.103; KEGG R06869; MetaCyc RXN-5643; Rhea 25325, 25326, 25327, 25328; also called N-methyltransferase; S-Adenosyl-L-methionine:phosphodimethylethanolamine; obsolete duplicate of rxn04682
Phosphoethanolamine N-methyltransferase (rxn32327): S-Adenosyl-L-methionine + Phosphoethanolamine <=> S-Adenosyl-homocysteine + H+ + N-Methylethanolamine phosphate. EC 2.1.1.103; KEGG R02037; MetaCyc 2.1.1.103-RXN; Rhea 20365, 20366, 20367, 20368; also called S-Adenosyl-L-methionine:ethanolamine-phosphate N-methyltransferase; S-adenosyl-L-methionine:ethanolamine-phosphate N-methyltransferase; phosphoethanolamine methyltransferase; obsolete duplicate of rxn01478
S-Adenosyl-L-methionine:methylethanolamine phosphate N-methyltransferase (rxn32490): S-Adenosyl-L-methionine + N-Methylethanolamine phosphate <=> S-Adenosyl-homocysteine + H+ + Phosphodimethylethanolamine. EC 2.1.1.103; KEGG R06868; MetaCyc RXN-5642; Rhea 25321, 25322, 25323, 25324; also called N-methyltransferase; S-Adenosyl-L-methionine:methylethanolamine phosphate; obsolete duplicate of rxn04681
S-Adenosyl-L-methionine:caffeoyl-CoA 3-O-methyltransferase (rxn01426): S-Adenosyl-L-methionine + Caffeoyl-CoA <=> S-Adenosyl-homocysteine + H+ + Feruloyl-CoA. EC 2.1.1.104; KEGG R01942; MetaCyc CAFFEOYL-COA-O-METHYLTRANSFERASE-RXN; Rhea 16925, 16926, 16927, 16928; also called Caffeoyl-CoA O-methyltransferase; caffeoyl coenzyme A methyltransferase; caffeoyl-CoA 3-O-methyltransferase; caffeoyl-CoA O-methyltransferase
S-adenosyl-L-methionine:caffeoyl-CoA 3-O-methyltransferase (rxn04432): S-Adenosyl-L-methionine + 5-Hydroxyferuloyl-CoA <=> S-Adenosyl-homocysteine + H+ + Sinapoyl-CoA. EC 2.1.1.104; KEGG R06578; MetaCyc RXN-1123
Caffeoyl-CoA O-methyltransferase (rxn33688): S-Adenosyl-L-methionine + Caffeoyl-CoA <=> S-Adenosyl-homocysteine + H+ + Feruloyl-CoA. EC 2.1.1.104; KEGG R01942; MetaCyc CAFFEOYL-COA-O-METHYLTRANSFERASE-RXN; Rhea 16925, 16926, 16927, 16928; also called S-Adenosyl-L-methionine:caffeoyl-CoA 3-O-methyltransferase; S-adenosyl-L-methionine:caffeoyl-CoA 3-O-methyltransferase; caffeoyl coenzyme A methyltransferase; caffeoyl-CoA 3-O-methyltransferase; obsolete duplicate of rxn01426
S-adenosyl-L-methionine:caffeoyl-CoA 3-O-methyltransferase (rxn33703): S-Adenosyl-L-methionine + 5-Hydroxyferuloyl-CoA <=> S-Adenosyl-homocysteine + H+ + Sinapoyl-CoA. EC 2.1.1.104; KEGG R06578; MetaCyc RXN-1123; obsolete duplicate of rxn04432
S-Adenosyl-L-methionine:N-benzoyl-4-O-hydroxyanthranilate 4-O-methyltransferase (rxn03058): S-Adenosyl-L-methionine + N-Benzoyl-4-hydroxyanthranilate <=> S-Adenosyl-homocysteine + H+ + N-Benzoyl-4-O-methoxyanthranilate. EC 2.1.1.105; KEGG R04421; MetaCyc 2.1.1.105-RXN; Rhea 17405, 17406, 17407, 17408; also called 4-O-methyltransferase; N-benzoyl-4-hydroxyanthranilate 4-O-methyltransferase; N-benzoyl-4-hydroxyanthranilate 4-methyltransferase; S-Adenosyl-L-methionine:N-benzoyl-4-O-hydroxyanthranilate
S-Adenosyl-L-methionine:L-tryptophan 2-C-methyltransferase (rxn15744): S-Adenosyl-L-methionine + L-Tryptophan <=> S-Adenosyl-homocysteine + H+ + L-2-Methyltryptophan. EC 2.1.1.106; KEGG R08547; MetaCyc RXN-16751, TRYPTOPHAN-2-C-METHYLTRANSFERASE-RXN; Rhea 17321, 17322, 17323, 17324; also called S-adenosylmethionine:tryptophan 2-methyltransferase; tryptophan 2-C-methyltransferase; tryptophan 2-methyltransferase
S-adenosyl-L-methionine:uroporphyrin-III C-methyltransferase (rxn02287): 2 S-Adenosyl-L-methionine + UroporphyrinogenIII <=> 2 S-Adenosyl-homocysteine + H+ + Precorrin 2. EC 2.1.1.107; KEGG R03194; MetaCyc RXN-13403; BiGG UPP3MT; Rhea 32459, 32460, 32461, 32462; also called uroporphyrinogen methyltransferase; uroporphyrinogen-III C-methyltransferase; uroporphyrinogen-iii c-methyltransferase
S-Adenosyl-L-methionine:uroporphyrin-III C-methyltransferase (rxn02776): 2 S-Adenosyl-L-methionine + 2 H+ + Uroporphyrin III <=> 2 S-Adenosyl-homocysteine + Sirohydrochlorin. EC 2.1.1.107; KEGG R03950; not balanced as written (CI:-4)
S-adenosyl-L-methionine:uroporphyrinogen-III C-methyltransferase (rxn05005): S-Adenosyl-L-methionine + UroporphyrinogenIII <=> S-Adenosyl-homocysteine + H+ + Precorrin 1. EC 2.1.1.107; KEGG R07237; MetaCyc UROPORIIIMETHYLTRANSA-RXN; Rhea 19089, 19090, 19091, 19092; also called CobA [ambiguous-see EC 2.5.1.17] SUMT; CysG; S-adenosyl-L-methionine-dependent uroporphyrinogen III methylase; S-adenosyl-L-methionine:uroporphyrin-III C-methyltransferase (incorrect)
S-adenosyl-L-methionine:precorrin-1 C-methyltransferase (rxn05006): S-Adenosyl-L-methionine + Precorrin 1 <=> S-Adenosyl-homocysteine + Precorrin 2. EC 2.1.1.107; KEGG R07238; MetaCyc RXN-8675; Rhea 21972, 21973, 21974, 21975; also called CobA [ambiguous-see EC 2.5.1.17] SUMT; CobA [ambiguous-see EC 2.5.1.17] SUMT; CysG; S-adenosyl-L-methionine-dependent uroporphyrinogen III methylase
uroporphyrinogen methyltransferase (rxn35413): 2 S-Adenosyl-L-methionine + UroporphyrinogenIII <=> 2 S-Adenosyl-homocysteine + H+ + Precorrin 2. EC 2.1.1.107; KEGG R03194; MetaCyc RXN-13403; BiGG UPP3MT; Rhea 32459, 32460, 32461, 32462; also called S-adenosyl-L-methionine:uroporphyrin-III C-methyltransferase; uroporphyrinogen-III C-methyltransferase; uroporphyrinogen-iii c-methyltransferase; obsolete duplicate of rxn02287
CobA [ambiguous-see EC 2.5.1.17] SUMT (rxn38465): S-Adenosyl-L-methionine + Precorrin 1 <=> S-Adenosyl-homocysteine + Precorrin 2. EC 2.1.1.107; KEGG R07238; MetaCyc RXN-8675; Rhea 21972, 21973, 21974, 21975; also called CobA [ambiguous-see EC 2.5.1.17] SUMT; CysG; S-adenosyl-L-methionine-dependent uroporphyrinogen III methylase; S-adenosyl-L-methionine:precorrin-1 C-methyltransferase; obsolete duplicate of rxn05006
CobA [ambiguous-see EC 2.5.1.17] SUMT (rxn38834): S-Adenosyl-L-methionine + UroporphyrinogenIII <=> S-Adenosyl-homocysteine + H+ + Precorrin 1. EC 2.1.1.107; KEGG R07237; MetaCyc UROPORIIIMETHYLTRANSA-RXN; Rhea 19089, 19090, 19091, 19092; also called CysG; S-adenosyl-L-methionine-dependent uroporphyrinogen III methylase; S-adenosyl-L-methionine:uroporphyrin-III C-methyltransferase (incorrect); S-adenosyl-L-methionine:uroporphyrinogen-III C-methyltransferase; obsolete duplicate of rxn05005
S-Adenosyl-L-methionine:6-hydroxymellein 6-O-methyltransferase (rxn02765): S-Adenosyl-L-methionine + 6-Hydroxymellein <=> S-Adenosyl-homocysteine + H+ + 6-Methoxymellein. EC 2.1.1.108; KEGG R03934; MetaCyc 6-HYDROXYMELLEIN-O-METHYLTRANSFERASE-RXN; also called 6-hydroxymellein O-methyltransferase; 6-hydroxymellein methyltransferase
S-Adenosyl-L-methionine:6-demethylsterigmatocystin 6-O-methyltransferase (rxn02232): S-Adenosyl-L-methionine + 6-Demethylsterigmatocystin <=> S-Adenosyl-homocysteine + H+ + Sterigmatocystin. EC 2.1.1.109; KEGG R03112; MetaCyc 2.1.1.109-RXN; Rhea 11504, 11505, 11506, 11507; also called 6-O-methyltransferase; O-methyltransferase I; S-Adenosyl-L-methionine:6-demethylsterigmatocystin; demethylsterigmatocystin 6-O-methyltransferase
RXN-9500.c (rxn25631): S-Adenosyl-L-methionine + dihydrodemethylsterigmatocystin <=> S-Adenosyl-homocysteine + H+ + dihydrosterigmatocystin. EC 2.1.1.109; KEGG R10403; MetaCyc RXN-9500; also called S-adenosyl-L-methionine:dihydrodemethylsterigmatocystin 6-O-methyltransferase
S-adenosyl-L-methionine:sterigmatocystin 8-O-methyltransferase (rxn02231): S-Adenosyl-L-methionine + Sterigmatocystin <=> S-Adenosyl-homocysteine + H+ + O-Methylsterigmatocystin. EC 2.1.1.110; KEGG R03111; MetaCyc 2.1.1.110-RXN; Rhea 15561, 15562, 15563, 15564; also called O-methyltransferase II; S-adenosyl-L-methionine:sterigmatocystin 7-O-methyltransferase (incorrect); sterigmatocystin 7-O-methyltransferase (incorrect); sterigmatocystin 8-O-methyltransferase
RXN-9501.c (rxn25632): S-Adenosyl-L-methionine + dihydrosterigmatocystin <=> S-Adenosyl-homocysteine + H+ + dihydro-O-methylsterigmatocystin. EC 2.1.1.110; MetaCyc RXN-9501
S-Adenosyl-L-methionine:anthranilate N-methyltransferase (rxn00725): S-Adenosyl-L-methionine + Anthranilate <=> S-Adenosyl-homocysteine + H+ + N-Methylanthranilate. EC 2.1.1.111; KEGG R00984; MetaCyc ANTHRANILATE-N-METHYLTRANSFERASE-RXN; Rhea 12180, 12181, 12182, 12183; also called anthranilate N-methyltransferase; anthranilic acid N-methyltransferase
S-Adenosyl-L-methionine:glucuronoxylan-D-glucuronate 4-O-methyltransferase (rxn06657): S-Adenosyl-L-methionine + Glucuronoxylan <=> S-Adenosyl-homocysteine + H+ + 4-O-methylglucuronoxylan. EC 2.1.1.112; KEGG R04332; Rhea 20413, 20414, 20415, 20416; also called S-Adenosyl-L-methionine:glucuronoxylan-D-glucuronate
S-adenosyl-L-methionine:glucuronoxylan-D-glucuronate 4-O-methyltransferase (rxn19823): S-Adenosyl-L-methionine + GLUCURONOXYLAN-D-GLUCURONATE <=> S-Adenosyl-homocysteine + H+ + GLUCURONOXYLAN-4-O-METHYL-D-GLUCURONATE. EC 2.1.1.112; MetaCyc GLUCURONOXYLAN-4-O-METHYLTRANSFERASE-RXN; also called glucuronoxylan 4-O-methyltransferase
S-Adenosyl-L-methionine:DNA-cytosine N-methyltransferase (rxn06293): S-Adenosyl-L-methionine + DNA cytosine <=> S-Adenosyl-homocysteine + H+ + DNA N4-methylcytosine. EC 2.1.1.113; KEGG R03003
restriction-modification system (rxn17403): S-Adenosyl-L-methionine + DNA-Cytosines <=> S-Adenosyl-homocysteine + H+ + DNA-N4-Methylcytosine. EC 2.1.1.113; MetaCyc 2.1.1.113-RXN; also called DNA[cytosine-N4]methyltransferase; S-adenosyl-L-methionine:DNA-cytosine 4-N-methyltransferase; S-adenosyl-L-methionine:DNA-cytosine N4-methyltransferase; m4C-forming MTase
2.1.1.113-RXN.e (rxn37908): S-Adenosyl-L-methionine + DNA cytosine <=> S-Adenosyl-homocysteine + DNA-N4-Methylcytosine. EC 2.1.1.113; not balanced as written (MI:C:-10/H:-16/O:-7/P:-1|CI:1)
S-adenosyl-L-methionine:3-hexaprenyl-4,5-dihydroxylate O-methyltransferase (rxn03224): S-Adenosyl-L-methionine + 3-Hexaprenyl-4,5-dihydroxybenzoate <=> S-Adenosyl-homocysteine + H+ + 3-Hexaprenyl-4-hydroxy-5-methoxybenzoate. EC 2.1.1.114; KEGG R04711; MetaCyc 2.1.1.114-RXN, RXN-11757, RXN-20172; BiGG 3DH5HPBMTm; Rhea 14121, 14122, 14123, 14124; also called 3,4-dihydroxy-5-hexaprenylbenzoate methyltransferase; DHHB methyltransferase; DHHB-MT; Dihydroxyhexaprenylbenzoate methyltransferase
hexaprenyldihydroxybenzoate methyltransferase (rxn06113): S-Adenosyl-homocysteine + Q <=> S-Adenosyl-L-methionine + 2-Hexaprenyl-3-methyl-5-hydroxy-6-methoxy-1,4-benzoquinone. EC 2.1.1.114; not balanced as written (MI:C:20/H:32)
S-adenosyl-L-methionine:2-hexaprenyl-3-methyl-5-hydroxy-6-methoxy-1,4-benzoquinone 3-O-methyltransferase (rxn13186): S-Adenosyl-L-methionine + 2-Hexaprenyl-3-methyl-5-hydroxy-6-methoxy-1,4-benzoquinone <=> S-Adenosyl-homocysteine + Ubiquinone-6. EC 2.1.1.114; KEGG R02175; BiGG 2HMHMBQMTm; also called 2-hexaprenyl-3-methyl-5-hydroxy-6-methoxy-1,4-benzoquinone methyltransferase
S-adenosyl-L-methionine:3-Polyprenyl-4,5-dihydroxylate 5-O-methyltransferase (rxn14042): S-Adenosyl-L-methionine + 3-Polyprenyl-4,5-dihydroxybenzoate <=> S-Adenosyl-homocysteine + H+ + 3-Polyprenyl-4-hydroxy-5-methoxybenzoate. EC 2.1.1.114; KEGG R08771; also called S-adenosyl-L-methionine:3-Polyprenyl-4,5-dihydroxylate; S-adenosyl-L-methionine:3-Polyprenyl-4,5-dihydroxylate5-O-methyltransferase
R08781 (rxn15785): S-Adenosyl-L-methionine + 2-Polyprenyl-3-methyl-5-hydroxy-6-methoxy-1,4-benzoquinone <=> S-Adenosyl-homocysteine + Q. EC 2.1.1.114, 2.1.1.64; KEGG R08781
hexaprenyldihydroxybenzoate methyltransferase (rxn17404): S-Adenosyl-L-methionine + 3-Hexaprenyl-4,5-dihydroxybenzoate <=> S-Adenosyl-homocysteine + H+ + 3-Hexaprenyl-4-hydroxy-5-methoxybenzoate. EC 2.1.1.114; KEGG R04711; MetaCyc 2.1.1.114-RXN, RXN-11757, RXN-20172; BiGG 3DH5HPBMTm; Rhea 14121, 14122, 14123, 14124; also called 3,4-dihydroxy-5-hexaprenylbenzoate methyltransferase; DHHB methyltransferase; DHHB-MT; Dihydroxyhexaprenylbenzoate methyltransferase; obsolete duplicate of rxn03224
dihydroxyhexaprenylbenzoate methyltransferase (rxn22113): S-Adenosyl-L-methionine + 34-Dihydroxy-5-Polyprenylbenzoates <=> S-Adenosyl-homocysteine + H+ + 3-Methoxy-4-Hydroxy-5-Polyprenylbenzoate. EC 2.1.1.114; MetaCyc RXN-11757; also called 3,4-dihydroxy-5-hexaprenylbenzoate methyltransferase; COQ3 (gene name); Coq3 O-methyltransferase; DHHB O-methyltransferase
3-octaprenyl-4,5-dihydroxybenzoate methyltransferase (rxn22114): S-Adenosyl-L-methionine + 3,4-dihydroxy-5-all-trans-octaprenylbenzoate <=> S-Adenosyl-homocysteine + H+ + 3-(3,7,11,15,19,23-octamethyltetracosa-2,6,10,14,18,22-hexaenyl) -4-hydroxy-5-methoxy-benzoic acid. EC 2.1.1.114; MetaCyc RXN-11757, RXN-9280; Rhea 44484, 44485, 44486, 44487; also called octaprenyldihydroxybenzoate methyltransferase
3-decaprenyl-4,5-dihydroxybenzoate methyltransferase (rxn22115): S-Adenosyl-L-methionine + 3,4-dihydroxy-5-all-trans-decaprenylbenzoate <=> S-Adenosyl-homocysteine + H+ + 3-(3,7,11,15,19,23-decamethyltetracosa-2,6,10,14,18,22-hexaenyl) -4-hydroxy-5-methoxy-benzoic acid. EC 2.1.1.114; MetaCyc RXN-11757, RXN-9282; Rhea 44492, 44493, 44494, 44495; also called decaprenyldihydroxybenzoate methyltransferase
3-nonaprenyl-4,5-dihydroxybenzoate methyltransferase (rxn22116): S-Adenosyl-L-methionine + 3,4-dihydroxy-5-all-trans-nonaprenylbenzoate <=> S-Adenosyl-homocysteine + H+ + 3-(3,7,11,15,19,23-nonamethyltetracosa-2,6,10,14,18,22-hexaenyl) -4-hydroxy-5-methoxy-benzoic acid. EC 2.1.1.114; MetaCyc RXN-11757, RXN-9281; Rhea 44488, 44489, 44490, 44491; also called nonaprenyldihydroxybenzoate methyltransferase
3-heptaprenyl-4,5-dihydroxybenzoate methyltransferase (rxn22117): S-Adenosyl-L-methionine + 3,4-dihydroxy-5-all-trans-heptaprenylbenzoate <=> S-Adenosyl-homocysteine + H+ + 3-(3,7,11,15,19,23-heptamethyltetracosa-2,6,10,14,18,22-hexaenyl) -4-hydroxy-5-methoxy-benzoic acid. EC 2.1.1.114; MetaCyc RXN-11757, RXN-9287; Rhea 44480, 44481, 44482, 44483; also called heptaprenyldihydroxybenzoate methyltransferase
3-nonaprenyl-4,5-dihydroxybenzoate methyltransferase (rxn25477): S-Adenosyl-L-methionine + 3,4-dihydroxy-5-all-trans-nonaprenylbenzoate <=> S-Adenosyl-homocysteine + H+ + 3-(3,7,11,15,19,23-nonamethyltetracosa-2,6,10,14,18,22-hexaenyl) -4-hydroxy-5-methoxy-benzoic acid. EC 2.1.1.114; MetaCyc RXN-11757, RXN-9281; Rhea 44488, 44489, 44490, 44491; also called nonaprenyldihydroxybenzoate methyltransferase; obsolete duplicate of rxn22116
3-decaprenyl-4,5-dihydroxybenzoate methyltransferase (rxn25478): S-Adenosyl-L-methionine + 3,4-dihydroxy-5-all-trans-decaprenylbenzoate <=> S-Adenosyl-homocysteine + H+ + 3-(3,7,11,15,19,23-decamethyltetracosa-2,6,10,14,18,22-hexaenyl) -4-hydroxy-5-methoxy-benzoic acid. EC 2.1.1.114; MetaCyc RXN-11757, RXN-9282; Rhea 44492, 44493, 44494, 44495; also called decaprenyldihydroxybenzoate methyltransferase; obsolete duplicate of rxn22115
2-hexaprenyl-3-methyl-5-hydroxy-6-methoxy-1,4-benzoquinone methyltransferase, mitochondrial (rxn30325): S-Adenosyl-L-methionine + 2-Hexaprenyl-3-methyl-5-hydroxy-6-methoxy-1,4-benzoquinone <=> S-Adenosyl-homocysteine + Ubiquinone-6. EC 2.1.1.114; KEGG R02175; BiGG 2HMHMBQMTm; also called 2-hexaprenyl-3-methyl-5-hydroxy-6-methoxy-1,4-benzoquinone methyltransferase; S-adenosyl-L-methionine:2-hexaprenyl-3-methyl-5-hydroxy-6-methoxy-1,4-benzoquinone 3-O-methyltransferase; obsolete duplicate of rxn13186
S-adenosyl-L-methionine:3-Polyprenyl-4,5-dihydroxylate (rxn33763): S-Adenosyl-L-methionine + 3-Polyprenyl-4,5-dihydroxybenzoate <=> S-Adenosyl-homocysteine + H+ + 3-Polyprenyl-4-hydroxy-5-methoxybenzoate. EC 2.1.1.114; KEGG R08771; also called S-adenosyl-L-methionine:3-Polyprenyl-4,5-dihydroxylate 5-O-methyltransferase; S-adenosyl-L-methionine:3-Polyprenyl-4,5-dihydroxylate5-O-methyltransferase; obsolete duplicate of rxn14042
S-adenosyl-L-methionine:(S)-coclaurine-N-methyltransferase (rxn03208): S-Adenosyl-L-methionine + (S)-Coclaurine <=> S-Adenosyl-homocysteine + H+ + (S)-N-Methylcoclaurine. EC 2.1.1.115, 2.1.1.140; KEGG R04692; Rhea 17409, 17410, 17411, 17412
S-Adenosyl-L-methionine:(RS)-1-benzyl-1,2,3,4-tetrahydroisoquinolie N- methyltransferase (rxn03226): S-Adenosyl-L-methionine + (R,S)-Tetrahydrobenzylisoquinoline <=> S-Adenosyl-homocysteine + H+ + N-Methyl-(R,S)-tetrahydrobenzylisoquinoline. EC 2.1.1.115; KEGG R04713; MetaCyc 2.1.1.115-RXN; Rhea 13005, 13006, 13007, 13008; also called (RS)-1-benzyl-1,2,3,4-tetrahydroisoquinoline N-methyltransferase; N- methyltransferase; S-Adenosyl-L-methionine:(RS)-1-benzyl-1,2,3,4-tetrahydroisoquinolie; S-adenosyl-L-methionine:(RS)-1-benzyl-1,2,3,4-tetrahydroisoquinoline N-methyltransferase
S-Adenosyl-L-methionine:(RS)-1-benzyl-1,2,3,4-tetrahydroisoquinolie N- methyltransferase (rxn03526): S-Adenosyl-L-methionine + (S)-Norreticuline <=> S-Adenosyl-homocysteine + H+ + (+)-Reticuline. EC 2.1.1.115; KEGG R05211; also called N- methyltransferase; S-Adenosyl-L-methionine:(RS)-1-benzyl-1,2,3,4-tetrahydroisoquinolie
S-Adenosyl-L-methionine:(RS)-1-benzyl-1,2,3,4-tetrahydroisoquinolie N- methyltransferase (rxn03531): S-Adenosyl-L-methionine + N-Norreticuline <=> S-Adenosyl-homocysteine + H+ + (R)-Reticuline. EC 2.1.1.115; KEGG R05216; MetaCyc RXN-19908; also called N- methyltransferase; S-Adenosyl-L-methionine:(RS)-1-benzyl-1,2,3,4-tetrahydroisoquinolie
R08794 (rxn15791): S-Adenosyl-L-methionine + (S)-6-O-Methylnorlaudanosoline <=> S-Adenosyl-homocysteine + H+ + (S)-3'-Hydroxy-N-methylcoclaurine. EC 2.1.1.115; KEGG R08794
S-Adenosyl-L-methionine:3'-hydroxy-N-methyl-(S)-coclaurine 4'-O-methyltransferase (rxn02711): S-Adenosyl-L-methionine + (S)-3'-Hydroxy-N-methylcoclaurine <=> S-Adenosyl-homocysteine + H+ + (+)-Reticuline. EC 2.1.1.116; KEGG R03832; MetaCyc 2.1.1.116-RXN; Rhea 17789, 17790, 17791, 17792; also called 3'-hydroxy-N-methyl-(S)-coclaurine 4'-O-methyltransferase; 4'-O-methyltransferase; S-Adenosyl-L-methionine:3'-hydroxy-N-methyl-(S)-coclaurine
S-Adenosyl-L-methionine:3'-hydroxy-N-methyl-(S)-coclaurine 4'-O-methyltransferase (rxn03527): S-Adenosyl-L-methionine + (S)-3'-Hydroxycoclaurine <=> S-Adenosyl-homocysteine + (S)-Norreticuline. EC 2.1.1.116; KEGG R05212; also called 4'-O-methyltransferase; S-Adenosyl-L-methionine:3'-hydroxy-N-methyl-(S)-coclaurine
S-Adenosyl-L-methionine:(S)-scoclaurine 9-O-methyltransferase (rxn02713): S-Adenosyl-L-methionine + (S)-Scoulerine <=> S-Adenosyl-homocysteine + H+ + Isocorypalmine. EC 2.1.1.117; KEGG R03835; MetaCyc 2.1.1.117-RXN; Rhea 23808, 23809, 23810, 23811; also called (S)-scoulerine 9-O-methyltransferase; S-adenosyl-L-methionine:(S)-scoulerine 9-O-methyltransferase
S-Adenosyl-L-methionine:columbamine O-methyltransferase (rxn02641): S-Adenosyl-L-methionine + Columbamine <=> S-Adenosyl-homocysteine + H+ + Palmatine. EC 2.1.1.118; KEGG R03721; MetaCyc 2.1.1.118-RXN; Rhea 15373, 15374, 15375, 15376; also called columbamine O-methyltransferase
S-adenosyl-L-methionine:columbamine O-methyltransferase (rxn17405): S-Adenosyl-L-methionine + Columbamine <=> S-Adenosyl-homocysteine + H+ + Palmatine. EC 2.1.1.118; KEGG R03721; MetaCyc 2.1.1.118-RXN; Rhea 15373, 15374, 15375, 15376; also called columbamine O-methyltransferase; obsolete duplicate of rxn02641
S-Adenosyl-L-methionine:10-hydroxydihydrosanguinarine 10-O-methyltransferase (rxn03221): S-Adenosyl-L-methionine + 10-Hydroxydihydrosanguinarine <=> S-Adenosyl-homocysteine + H+ + Dihydrochelirubine. EC 2.1.1.119; KEGG R04707; MetaCyc 2.1.1.119-RXN; Rhea 18541, 18542, 18543, 18544; also called 10-O-methyltransferase; 10-hydroxydihydrosanguinarine 10-O-methyltransferase; S-Adenosyl-L-methionine:10-hydroxydihydrosanguinarine
S-Adenosyl-L-methionine:12-hydroxydihydrochelirubine 12-O-methyltransferase (rxn03219): S-Adenosyl-L-methionine + 12-Hydroxychelirubine <=> S-Adenosyl-homocysteine + H+ + Dihydromacarpine. EC 2.1.1.120; KEGG R04705; MetaCyc 2.1.1.120-RXN; Rhea 21092, 21093, 21094, 21095; also called 12-O-methyltransferase; 12-hydroxydihydrochelirubine 12-O-methyltransferase; S-Adenosyl-L-methionine:12-hydroxydihydrochelirubine
S-Adenosyl-L-methionine:6-O-methylnorlaudanosoline 5'-O-methyltransferase (rxn03227): S-Adenosyl-L-methionine + 6-O-Methylnorlaudanosoline <=> S-Adenosyl-homocysteine + H+ + Nororientaline. EC 2.1.1.121; KEGG R04714; MetaCyc 2.1.1.121-RXN; Rhea 11892, 11893, 11894, 11895; also called 5'-O-methyltransferase; 6-O-methylnorlaudanosoline 5'-O-methyltransferase; S-Adenosyl-L-methionine:6-O-methylnorlaudanosoline
S-Adenosyl-L-methionine:6-O-methylnorlaudanosoline 5'-O-methyltransferase (rxn03528): S-Adenosyl-L-methionine + (S)-6-O-Methylnorlaudanosoline <=> S-Adenosyl-homocysteine + H+ + (S)-Nororientaline. EC 2.1.1.121; KEGG R05213; also called 5'-O-methyltransferase; S-Adenosyl-L-methionine:6-O-methylnorlaudanosoline